Organism: Homo sapiens

Function
Mitochondrial membrane ATP synthase (F(1)F(0) ATP synthase or Complex V) produces ATP from ADP in the presence of a proton gradient across the membrane which is generated by electron transport complexes of the respiratory chain. F-type ATPases consist of two structural domains, F(1) - containing the extramembraneous catalytic core, and F(0) - containing the membrane proton channel, linked together by a central stalk and a peripheral stalk. During catalysis, ATP synthesis in the catalytic domain of F(1) is coupled via a rotary mechanism of the central stalk subunits to proton translocation. Part of the complex F(0) domain and the peripheric stalk, which acts as a stator to hold the catalytic alpha(3)beta(3) subcomplex and subunit a/ATP6 static relative to the rotary elements

Transport
Adenosine diphosphate [Mitochondrial Matrix] + Hydrogen Ion [Mitochondrial Outer Membrane] => Adenosine triphosphate [Mitochondrial Matrix] + Hydrogen Ion [Mitochondrial Matrix]

Enzyme or complex: ATP synthase subunit b, mitochondrial (ATP5F1, UniProt P24539)